94 reactions in ModelSEED biochemistry, ordered through shared intermediates.

1. rxn00171 | acetaldehyde:NAD+ oxidoreductase (CoA-acetylating) | NAD + CoA + Acetaldehyde <=> NADH + Acetyl-CoA + H+ | EC 1.2.1.10; dG'0 -4.9 +/- 0.6 kcal/mol (openTECR)
2. rxn00492 | Acetyl-CoA:L-phenylalanine N-acetyltransferase | Acetyl-CoA + L-Phenylalanine <=> CoA + H+ + N-Acetyl-L-phenylalanine | EC 2.3.1.53
3. rxn00485 | L-Phenylalanine racemase (ATP-hydrolysing) | H2O + ATP + L-Phenylalanine => PPi + AMP + H+ + D-Phenylalanine | EC 5.1.1.11
4. rxn01156 | D-Phenylalanine:2-oxoglutarate aminotransferase | 2-Oxoglutarate + D-Phenylalanine <=> Phenylpyruvate + D-Glutamate | EC 2.6.1.21; dG'0 -0.0 +/- 0.0 kcal/mol (openTECR)
5. rxn00999 | Phenylpyruvate:oxygen oxidoreductase (hydroxylating,decarboxylating) | O2 + Phenylpyruvate => CO2 + 2-Hydroxyphenylacetate | EC 1.13.11.27
6. rxn03404 | R05001 | 2-Hydroxyphenylacetate => 2,6-Dihydroxyphenylacetate
7. rxn00487 | L-phenylalanine:NAD+ oxidoreductase (deaminating) | H2O + NAD + L-Phenylalanine <=> NADH + NH3 + H+ + Phenylpyruvate | EC 1.4.1.20; dG'0 10.0 +/- 0.6 kcal/mol (eQuilibrator)
8. rxn01003 | phenylpyruvate carboxy-lyase (phenylacetaldehyde-forming) | H+ + Phenylpyruvate => CO2 + alpha-Tolualdehyde | EC 4.1.1.-, 4.1.1.43, 4.1.4.3
9. rxn01840 | Phenylacetaldehyde:NAD+ oxidoreductase | H2O + NAD + alpha-Tolualdehyde <=> NADH + H+ + PACT | EC 1.2.1.39, 1.2.1.5; dG'0 7.1 +/- 0.5 kcal/mol (eQuilibrator)
10. rxn01842 | Phenylacetate:CoA ligase | ATP + CoA + PACT => PPi + AMP + H+ + Phenylacetyl-CoA | EC 6.2.1.30; dG'0 -18.4 +/- 0.6 kcal/mol (eQuilibrator)
11. rxn01878 | Phenylacetyl-CoA:L-glutamine alpha-N-phenylacetyltransferase | L-Glutamine + Phenylacetyl-CoA <=> CoA + H+ + alpha-N-Phenylacetyl-L-glutamine | EC 2.3.1.14
12. rxn00488 | L-Phenylalanine:oxygen oxidoreductase (deaminating) | H2O + O2 + L-Phenylalanine => NH3 + H2O2 + Phenylpyruvate | EC 1.4.3.2
13. rxn01004 | Phenylpyruvate keto-enol-isomerase | Phenylpyruvate <=> enol-Phenylpyruvate | EC 5.3.2.1; dG'0 1.4 +/- 0.0 kcal/mol (openTECR)
14. rxn00489 | L-Phenylalanine:oxygen 2-oxidoreductase (decarboxylating) | O2 + L-Phenylalanine => H2O + CO2 + 2-Phenylacetamide | EC 1.11.1.21, 1.11.1.7, 1.13.12.9
15. rxn39346 | 2-phenylacetamide amidohydrolase | H2O + 2-Phenylacetamide <=> NH3 + Phenylacetic acid | dG'0 -2.6 +/- 0.6 kcal/mol (eQuilibrator)
16. rxn39345 | Phenylacetate:CoA ligase | ATP + CoA + Phenylacetic acid <=> PPi + AMP + Phenylacetyl-CoA | EC 6.2.1.30; dG'0 -3.5 +/- 0.6 kcal/mol (eQuilibrator)
17. rxn04073 | phenylacetyl-CoA:glycine N-phenylacetyltransferase | Glycine + Phenylacetyl-CoA <=> CoA + H+ + Phenylacetylglycine | EC 2.3.1.13, 2.3.1.192; dG'0 -4.9 +/- 0.7 kcal/mol (eQuilibrator)
18. rxn00493 | L-Phenylalanine:2-oxoglutarate aminotransferase | 2-Oxoglutarate + L-Phenylalanine <=> L-Glutamate + Phenylpyruvate | EC 2.6.1.1, 2.6.1.5, 2.6.1.57, 2.6.1.58, 2.6.1.9; dG'0 -0.0 +/- 0.0 kcal/mol (openTECR)
19. rxn00997 | Phenyllactate:NAD+ oxidoreductase | NAD + PLCT <=> NADH + H+ + Phenylpyruvate | EC 1.1.1.222, 1.1.1.237
20. rxn00998 | Phenyllactate:NADP+ oxidoreductase | NADP + PLCT <=> NADPH + H+ + Phenylpyruvate | EC 1.1.1.222, 1.1.1.237
21. rxn00491 | L-phenylalanine:pyruvate aminotransferase | Pyruvate + L-Phenylalanine <=> L-Alanine + Phenylpyruvate | EC 2.6.1.58; dG'0 -0.1 +/- 0.5 kcal/mol (eQuilibrator)
22. rxn00495 | L-phenylalanine ammonia-lyase (trans-cinnamate-forming) | L-Phenylalanine <=> NH3 + (E)-Cinnamate | EC 4.3.1.24, 4.3.1.25, 4.3.1.5; dG'0 -1.0 +/- 0.2 kcal/mol (openTECR)
23. rxn01039 | R01426 | 2 H2O + NAD + (E)-Cinnamate => NADH + Acetate + 2 H+ + Benzoate
24. rxn14134 | benzoate,NADPH:oxygen oxidoreductase (2-hydroxylating) | NADPH + O2 + H+ + Benzoate => H2O + NADP + SALC | EC 1.14.13.-
25. rxn00497 | L-phenylalanine carboxy-lyase (phenylethylamine-forming) | L-Phenylalanine + H+ => CO2 + Phenethylamine | EC 4.1.1.28, 4.1.1.53
26. rxn01903 | Phenethylamine:oxygen oxidoreductase (deaminating) | H2O + O2 + Phenethylamine => NH3 + H2O2 + alpha-Tolualdehyde | EC 1.4.3.21, 1.4.3.4, 1.4.3.6
27. rxn01841 | Aldehyde:NADP+ oxidoreductase | H2O + NADP + alpha-Tolualdehyde <=> NADPH + H+ + PACT | EC 1.2.1.5; dG'0 7.1 +/- 0.5 kcal/mol (eQuilibrator)
28. rxn01843 | 2-phenylacetamide amidohydrolase | NH3 + PACT => H2O + H+ + 2-Phenylacetamide | EC 3.5.1.4; dG'0 -12.4 +/- 0.7 kcal/mol (eQuilibrator)
29. rxn01315 | L-Phenylalanine,tetrahydrobiopterin:oxygen oxidoreductase (4-hydroxylating) | O2 + L-Phenylalanine + Tetrahydrobiopterin => H2O + L-Tyrosine + Dihydrobiopterin | EC 1.14.16.1
30. rxn01902 | Phenylethylalcohol:NAD+ oxidoreductase | NAD + 2-phenylethanol <=> NADH + H+ + alpha-Tolualdehyde | EC 1.1.1.1, 1.1.1.90; dG'0 6.9 +/- 0.3 kcal/mol (eQuilibrator)
31. rxn20533 | phenylacetaldehyde:NAD+ oxidoreductase | H2O + NAD + alpha-Tolualdehyde => NADH + 2 H+ + Phenylacetic acid | EC 1.2.1.39; dG'0 -7.9 +/- 0.6 kcal/mol (eQuilibrator)
32. rxn39501 | unnamed reaction | NADH + O2 + H+ + Phenylacetic acid => H2O + NAD + 2-Hydroxyphenylacetate
33. rxn12109 | R08464 | Cathine => 2 H+ + Cathinone | dG'0 -7.3 +/- 0.5 kcal/mol (eQuilibrator)
34. rxn15956 | R09089 | Cathinone => Pyruvophenone | EC 2.6.1.-
35. rxn15955 | R09088 | CO2 + Pyruvophenone => Pyruvate + Benzoate
36. rxn00540 | 4-hydroxy-2-oxopentanoate pyruvate-lyase (acetaldehyde-forming) | Pyruvate + Acetaldehyde <=> 4-Hydroxy-2-oxovalerate | EC 4.1.3.39; dG'0 -2.4 +/- 0.5 kcal/mol (eQuilibrator)
37. rxn01893 | R02601 | H2O + Oxopent-4-enoate <=> 4-Hydroxy-2-oxovalerate | EC 4.2.1.80; dG'0 -5.1 +/- 0.5 kcal/mol (eQuilibrator)
38. rxn12110 | S-Adenosyl-L-methionine:D-cathine N-methyltransferase | S-Adenosyl-L-methionine + Cathine <=> S-Adenosyl-homocysteine + H+ + (+)-Pseudoephedrine | EC 2.1.1.-
39. rxn12111 | R08466 | Norephedrine => 2 H+ + Cathinone | dG'0 -7.3 +/- 0.5 kcal/mol (eQuilibrator)
40. rxn12112 | S-Adenosyl-L-methionine:norephedrine N-methyltransferase | S-Adenosyl-L-methionine + Norephedrine <=> S-Adenosyl-homocysteine + H+ + Ephedrine | EC 2.1.1.-
41. rxn02580 | (-)-Ephedrine:NAD+ 2-oxidoreductase | NAD + Ephedrine <=> NADH + 2 H+ + (R)-2-Methylimino-1-phenylpropan-1-ol | EC 1.5.1.18
42. rxn15957 | R09090 | 8-Methyl-6-nonenoic acid => 3 Malonyl-CoA + Isobutyryl-CoA
43. rxn16661 | 3-oxo-5,6-dehydrosuberyl-CoA semialdehyde:NADP+ oxidoreductase | H2O + NADP + 3-Oxo-5,6-dehydrosuberyl-CoA semialdehyde => NADPH + 2 H+ + 3-Oxo-5,6-dehydrosuberyl-CoA | EC 1.17.1.7, 1.2.1.91; dG'0 -10.1 +/- 0.4 kcal/mol (eQuilibrator)
44. rxn16680 | R09839 | CoA + 3-Oxo-5,6-dehydrosuberyl-CoA <=> Acetyl-CoA + 5-Carboxy-2-pentenoyl-CoA | EC 2.3.1.16; dG'0 -7.4 +/- 0.4 kcal/mol (eQuilibrator)
45. rxn00598 | Succinyl-CoA:acetyl-CoA C-acyltransferase | Acetyl-CoA + Succinyl-CoA <=> CoA + 3-Oxoadipyl-CoA | EC 2.3.1.-, 2.3.1.16, 2.3.1.174; dG'0 7.6 +/- 0.7 kcal/mol (eQuilibrator)
46. rxn04750 | (S)-3-hydroxyacyl-CoA:NAD+ oxidoreductase | NAD + (3S)-3-Hydroxyadipyl-CoA <=> NADH + H+ + 3-Oxoadipyl-CoA | EC 1.1.1.157, 1.1.1.35; dG'0 6.4 +/- 0.3 kcal/mol (eQuilibrator)
47. rxn16677 | 2-oxepin-2(3H)-ylideneacetyl-CoA hydrolyase | 3-Oxo-5,6-dehydrosuberyl-CoA semialdehyde => H2O + 2-Oxepin-2(3H)-ylideneacetyl-CoA | EC 3.3.2.12, 3.7.1.16
48. rxn16678 | 2-(1,2-epoxy-1,2-dihydrophenyl)acetyl-CoA isomerase | 2-Oxepin-2(3H)-ylideneacetyl-CoA => 2-(1,2-Epoxy-1,2-dihydrophenyl)acetyl-CoA | EC 5.3.3.18
49. rxn39902 | unnamed reaction | (-)-Norephedrine => 2 H+ + Cathinone | dG'0 -7.3 +/- 0.5 kcal/mol (eQuilibrator)
50. rxn39903 | S-Adenosyl-L-methionine:norephedrine N-methyltransferase | S-Adenosyl-L-methionine + (-)-Norephedrine <=> S-Adenosyl-homocysteine + H+ + Ephedrine
51. rxn00970 | R01308 | 2 H2O + NAD + 4-Coumarate => NADH + Acetate + 2 H+ + 4-Hydroxybenzoate | dG'0 -8.8 +/- 0.5 kcal/mol (eQuilibrator)
52. rxn01037 | N-Benzoylglycine amidohydrolase | H2O + Hippurate <=> Glycine + Benzoate | EC 3.5.1.32; dG'0 -1.2 +/- 0.6 kcal/mol (eQuilibrator)
53. rxn01182 | 4-Coumarate:CoA ligase (AMP-forming) | ATP + CoA + 4-Coumarate <=> PPi + AMP + 4-Coumaroyl-CoA | EC 6.2.1.12; dG'0 -2.8 +/- 0.4 kcal/mol (eQuilibrator)
54. rxn05139 | p-coumaroyl-CoA:caffeoyl-CoA 3-hydroxylase | 4-Coumaroyl-CoA => Caffeoyl-CoA | EC 1.14.13.-
55. rxn01426 | S-Adenosyl-L-methionine:caffeoyl-CoA 3-O-methyltransferase | S-Adenosyl-L-methionine + Caffeoyl-CoA <=> S-Adenosyl-homocysteine + H+ + Feruloyl-CoA | EC 2.1.1.104
56. rxn04024 | trans-feruloyl-CoA hydro-lyase | H2O + Feruloyl-CoA <=> 4-Hydroxy-3-methoxyphenyl-beta-hydroxypropionyl-CoA | EC 4.2.1.101; dG'0 -0.6 +/- 0.4 kcal/mol (eQuilibrator)
57. rxn04025 | 3-hydroxy-3-(4-hydroxy-3-methoxyphenyl)propionyl-CoA:vanillin lyase (acetyl-CoA-forming) | 4-Hydroxy-3-methoxyphenyl-beta-hydroxypropionyl-CoA <=> Acetyl-CoA + Vanillin | EC 4.1.2.41; dG'0 0.4 +/- 0.3 kcal/mol (eQuilibrator)
58. rxn02754 | Acetyl-CoA:D-amino-acid N-acetyltransferase | Acetyl-CoA + D-Phenylalanine <=> CoA + H+ + N-Acetyl-D-phenylalanine | EC 2.3.1.36; dG'0 -5.6 +/- 0.5 kcal/mol (eQuilibrator)
59. rxn01610 | phenylpropanoate:NAD+ delta2-oxidoreductase | NADH + H+ + (E)-Cinnamate => NAD + Phenylpropanoate | EC 1.3.1.31
60. rxn03350 | R04899 | Phenylpropanoate => Melilotate
61. rxn02416 | 3-(2-hydroxyphenyl)propanoate,NADH2:oxygen oxidoreductase(3-hydroxylating) | NADH + O2 + H+ + Melilotate => H2O + NAD + 2,3-Dihydroxyphenylpropanoate | EC 1.14.13.4
62. rxn03038 | R04376 | O2 + 2,3-Dihydroxyphenylpropanoate => H+ + 2-Hydroxy-6-oxonona-2,4-diene-1,9-dioate | EC 1.13.11.16
63. rxn01895 | 2-Hydroxy-6-oxonona-2,4-diene-1,9-dioate succinylhydrolase | H2O + 2-Hydroxy-6-oxonona-2,4-diene-1,9-dioate => Succinate + H+ + Oxopent-4-enoate | EC 3.7.1.-, 3.7.1.14; dG'0 -12.7 +/- 0.7 kcal/mol (eQuilibrator)
64. rxn01611 | trans-cinnamate,NADPH:oxygen oxidoreductase (4-hydroxylating) | NADPH + O2 + H+ + (E)-Cinnamate => H2O + NADP + 4-Coumarate | EC 1.14.13.11
65. rxn01612 | trans-Cinnamate,NADPH:oxygen oxidoreductase (2-hydroxylating) | NADPH + O2 + H+ + (E)-Cinnamate => H2O + NADP + trans-2-Hydroxycinnamate | EC 1.14.13.14
66. rxn02633 | 3-(2-Hydroxyphenyl)propanoate:NAD+ oxidoreductase | NADH + H+ + trans-2-Hydroxycinnamate => NAD + Melilotate | EC 1.3.1.11; dG'0 -15.5 +/- 0.4 kcal/mol (eQuilibrator)
67. rxn01772 | Phenylglyoxylate:NAD+ oxidoreductase (CoA benzoylating) | NAD + CoA + Benzoylformate <=> NADH + CO2 + Benzoyl-CoA | EC 1.2.1.58
68. rxn01773 | Benzoyl-CoA:glycine N-benzoyltransferase | Glycine + Benzoyl-CoA <=> CoA + H+ + Hippurate | EC 2.3.1.71; dG'0 -5.8 +/- 0.7 kcal/mol (eQuilibrator)
69. rxn03783 | R05487 | NADH + O2 + PACT => H2O + NAD + 2-Hydroxyphenylacetate | EC 1.14.13.-
70. rxn04595 | R06780 | Phenylpropanoate => Dihydro-3-coumaric acid
71. rxn04601 | 3-(3-hydroxyphenyl)propanoate,NADH:oxygen oxidoreductase (2-hydroxylating) | NADH + O2 + H+ + Dihydro-3-coumaric acid => H2O + NAD + 2,3-Dihydroxyphenylpropanoate | EC 1.14.13.127
72. rxn04596 | R06781 | (E)-Cinnamate => 3-Coumaric acid
73. rxn04602 | (2E)-3-(3-hydroxyphenyl)prop-2-enoate,NADH:oxygen oxidoreductase (2-hydroxylating) | NADH + O2 + H+ + 3-Coumaric acid => H2O + NAD + 2,3-dihydroxicinnamic acid | EC 1.14.13.127
74. rxn04603 | R06788 | O2 + 2,3-dihydroxicinnamic acid => H+ + 2-Hydroxy-6-ketononatrienedioate | EC 1.13.11.16
75. rxn04604 | R06789 | H2O + 2-Hydroxy-6-ketononatrienedioate => H+ + Fumarate + Oxopent-4-enoate | EC 3.7.1.-, 3.7.1.14
76. rxn04597 | 3-phenylpropanoate,NADH:oxygen oxidoreductase (2,3-hydroxylating) | NADH + O2 + H+ + Phenylpropanoate => NAD + cis-3-(3-carboxyethyl)-3,5-cyclohexadiene-1,2-diol | EC 1.14.12.19
77. rxn04599 | 3-(cis-5,6-dihydroxycyclohexa-1,3-dien-1-yl)propanoate:NAD+ oxidoreductase | NAD + cis-3-(3-carboxyethyl)-3,5-cyclohexadiene-1,2-diol => NADH + H+ + 2,3-Dihydroxyphenylpropanoate | EC 1.3.1.87
78. rxn04598 | trans-cinnamate,NADH:oxygen oxidoreductase (2,3-hydroxylating) | NADH + O2 + H+ + (E)-Cinnamate => NAD + cis-3-(3-Carboxyethenyl)-3,5-cyclohexadiene-1,2-diol | EC 1.14.12.19
79. rxn04600 | (2E)-3-(cis-5,6-dihydroxycyclohexa-1,3-dien-1-yl)prop-2-enoate:NAD+ oxidoreductase | NAD + cis-3-(3-Carboxyethenyl)-3,5-cyclohexadiene-1,2-diol => NADH + H+ + 2,3-dihydroxicinnamic acid | EC 1.3.1.87
80. rxn04605 | R06790 | PACT => 4-Hydroxyphenylacetate
81. rxn04606 | R06791 | PACT => 3-Hydroxyphenylacetate
82. rxn04751 | (3S)-3-hydroxyacyl-CoA hydro-lyase | H2O + 5-Carboxy-2-pentenoyl-CoA <=> (3S)-3-Hydroxyadipyl-CoA | EC 4.2.1.17; dG'0 -0.6 +/- 0.4 kcal/mol (eQuilibrator)
83. rxn04999 | phenylacetyl-CoA:quinone oxidoreductase | H2O + 2 Chinone + Phenylacetyl-CoA => 2 Quinol + Phenylglyoxylyl-CoA | EC 1.17.5.1
84. rxn05047 | phenylglyoxylyl-CoA hydrolase | H2O + Phenylglyoxylyl-CoA => CoA + H+ + Benzoylformate | EC 3.1.2.25; dG'0 -7.0 +/- 0.4 kcal/mol (eQuilibrator)
85. rxn05991 | D-phenylalanine:acceptor oxidoreductase (deaminating) | H2O + D-Phenylalanine + A <=> NH3 + Phenylpyruvate + AH2 | EC 1.4.99.1
86. rxn06189 | Phenethylamine:(acceptor) oxidoreductase (deaminating) | H2O + Phenethylamine + A <=> NH3 + alpha-Tolualdehyde + AH2 | EC 1.4.9.2, 1.4.99.4
87. rxn39344 | Aldehyde:NADP+ oxidoreductase | H2O + NADP + alpha-Tolualdehyde => NADPH + 2 H+ + Phenylacetic acid | dG'0 -7.9 +/- 0.6 kcal/mol (eQuilibrator)
88. rxn39772 | unnamed reaction | Phenylacetic acid => 4-Hydroxyphenylacetate
89. rxn12107 | vanillylamine:succinate-semialdehyde aminotransferase | Vanillylamine => Vanillin
90. rxn39901 | vanillylamine:succinate-semialdehyde aminotransferase | GABA + Vanillin <=> 4-Oxobutanoate + Vanillylamine | dG'0 1.3 +/- 0.6 kcal/mol (eQuilibrator)
91. rxn15958 | R09091 | Vanillylamine + 8-Methyl-6-nonenoic acid <=> H2O + Capsaicin | dG'0 0.3 +/- 0.4 kcal/mol (eQuilibrator)
92. rxn16679 | phenylacetyl-CoA:oxygen oxidoreductase (1,2-epoxidizing) | NADPH + O2 + H+ + Phenylacetyl-CoA => H2O + NADP + 2-(1,2-Epoxy-1,2-dihydrophenyl)acetyl-CoA | EC 1.14.13.149
93. rxn16681 | R09840 | H2O + Phenylacetyl-CoA => CoA + H+ + Phenylacetic acid | EC 3.1.2.-; dG'0 -6.3 +/- 0.5 kcal/mol (eQuilibrator)
94. rxn39773 | unnamed reaction | Phenylacetic acid => 3-Hydroxyphenylacetate

These steps belong to the KEGG pathway Phenylalanine metabolism.